# Kcna1-Lgi1 complex

Organism: Rattus norvegicus
Source: CORUM
Cell line: rat brain
Purification: mass spectrometry studies of complexes; far western blotting
Reference: PMID 16504945

The epilepsy-linked Lgi1 protein assembles into presynaptic Kv1 channels and inhibits inactivation by Kvbeta1.

Subunits (2):
- Kcna1 (potassium voltage-gated channel subfamily A member 1): Potassium voltage-gated channel subfamily A member 1
- Lgi1 (leucine-rich, glioma inactivated 1): Leucine-rich glioma-inactivated protein 1

Synonyms: Kv1.1-Lgi1 complex
Functions: potassium channel activity; potassium channel complex; potassium ion transmembrane transport; voltage-gated potassium channel complex
Disease: The leucine-rich glioma inactivated gene 1 (LGI1) is causative for an autosomal dominant form of lateral temporal lobe epilepsy (ADLTE).
